# G6PD
Organism: Homo sapiens

Complexes listed under this subunit:
1. HT_SC_Cluster392: KIF3C, KIF3B, G6PD, KIF11, KIF17, KIF3A [Compleat]
2. G6PD x8 [PDB; PDB:7uc2, PDB:7snh, PDB:7ual, PDB:6e07, PDB:7sni, PDB:7zve, PDB:7uag, PDB:2bhl]